Methanogenesis: Molybdopterin biosynthesis in Methanothermobacter thermautotrophicus str. Delta H
Subsystem of Casini2022 - genome scale metabolic model (iMTD22IC) of Methanothermobacter thermautotrophicus Delta H (BioModels MODEL2211290001), a genome-scale metabolic model of Methanothermobacter thermautotrophicus str. Delta H. It holds 4 reactions and 4 genes.

1. MoaA: GTP 3',8-cyclase, EC 4.1.99.22
   Guanosine 5'-triphosphate + S-Adenosyl-L-methionine, SAM + NADH <=> (8S)-3',8-Cyclo-7,8-dihydroguanosine 5'-triphosphate + 5'-Deoxyadenosine, 5'-da + L-Methionine + NAD+ + Intracellular proton, H+_c  (cytosol)
   Genes: ISG35_07415

2. MoaC: cyclic pyranopterin monophosphate synthase, EC 4.6.1.17
   (8S)-3',8-Cyclo-7,8-dihydroguanosine 5'-triphosphate + H2O <=> Precursor Z, Cyclic pyranopterin monophosphate + Diphosphate  (cytosol)
   Genes: ISG35_03790

3. MoaE: molybdopterin synthase, EC 2.8.1.12
   Precursor Z, Cyclic pyranopterin monophosphate + 2 Hydrogen sulfide => Molybdopterin + 2 H2O  (cytosol)
   Genes: ISG35_00655

4. MoaB: Molybdopterin adenylyltransferase, EC 2.7.7.75
   ATP + Molybdopterin => Diphosphate + Adenylated molybdopterin  (cytosol)
   Genes: ISG35_08920

Genes: ISG35_07415, ISG35_03790, ISG35_00655, ISG35_08920